Palmitoylation coordinates EGFR membrane dynamics and organelle-specific signaling
From EGFR PTM network to TKI resistance: spatial subtypes and targeting in lung cancer. Birou Lai, et al. Cancer Drug Resist. 2026;9(NA). PMC13103255, F3

Palmitoylation coordinates EGFR membrane dynamics and organelle-specific signaling. Catalyzed by DHHC-family palmitoyltransferases (such as DHHC13 and DHHC20), palmitoylation at specific cysteine residues critically regulates EGFR subcellular localization. Palmitoylation anchors EGFR to the plasma membrane through the ARF6-dependent sorting pathway. However, palmitoylation at different cysteines elicits distinct functional outcomes: palmitoylation at C1025 inhibits Grb2 binding and downstream signaling, whereas palmitoylation at C1122 promotes endocytosis and subsequent lysosomal degradation. Meanwhile, FASN-mediated palmitoylation at C797 facilitates both mitochondrial translocation - enhancing mitochondrial fusion and cell survival via the PHB2/OPA1 axis - and nuclear import, thereby coordinating metabolic adaptation and proliferation. Created in BioRender. LIAN, J. (2026) https://BioRender.com/ivso7d7. EGFR: Epidermal growth factor receptor; ARF6: ADP-ribosylation factor 6; Grb2: growth factor receptor-bound protein 2; FASN: Fatty Acid Synthase; PHB2: prohibitin 2; OPA1: optic atrophy 1; P-AKT: phosphorylated protein kinase B; SREBP1: sterol regulatory element-binding protein 1

Text mining of the figure suggests these Homo sapiens genes: EGFR, GRB2, FASN, ARF6, PHB2
